Organism: Saccharomyces cerevisiae S288C
EC: 4.2.1.119; 1.1.1.n12
Copies in the complex: 4

Function
Second trifunctional enzyme acting on the beta-oxidation pathway for fatty acids, possessing hydratase-dehydrogenase-epimerase activities. Converts trans-2-enoyl-CoA via D-3-hydroxyacyl-CoA to 3-ketoacyl-CoA.

Reactions catalysed
3-Hydroxydodecanoyl-CoA + NAD <=> 3-Oxododecanoyl-CoA + NADH + Hydrogen Ion
3-Hydroxydecanoyl-CoA + NAD <=> 3-Oxodecanoyl-CoA + Hydrogen Ion + NADH
3-Hydroxyoctanoyl-CoA + NAD <=> 3-Oxooctanoyl-CoA + Hydrogen Ion + NADH
3-Hydroxyhexanoyl-CoA + NAD <=> 3-Oxohexanoyl-CoA + NADH + Hydrogen Ion

Enzyme or complex: 3-hydroxyacyl-CoA dehydrogenase type-2 (Peroxisomal hydratase-dehydrogenase-epimerase, FOX2, UniProt Q02207)